EC 3.8.1.5, haloalkane dehalogenase (SABIO-RK enzyme)
Other names: 1-haloalkane halidohydrolase; 1-chlorohexane halidohydrolase; 1-haloalkane dehalogenase
Class: Hydrolases > Acting on halide bonds > In C-halide compounds

Reactions measured:
- H2O + 1-Haloalkane <-> Primary alcohol + Halide
- H2O + 1,2-Dichloroethane <-> HCl + 2-Chloroethanol
- H2O + trans-1,3-Dichloropropene <-> HCl + trans-3-Chloro-2-propene-1-ol
- H2O + cis-1,3-Dichloropropene <-> HCl + cis-3-Chloro-2-propene-1-ol
- H2O + 1,3,4,6-Tetrachloro-1,4-cyclohexadiene <-> HCl + 2,4,5-Trichloro-2,5-cyclohexadiene-1-ol
- H2O + 2,4,5-Trichloro-2,5-cyclohexadiene-1-ol <-> HCl + 2,5-Dichloro-2,5-cyclohexadiene-1,4-diol
- H2O + 1-Chlorohexane <-> Cl- + 1-Hexanol
- H2O + Bromocyclohexane <-> Br- + Cyclohexanol
- H2O + Chlorocyclohexane <-> Cl- + Cyclohexanol
- H2O + 1,2,3-Tribromopropane <-> Br- + 2,3-Dibromopropan-1-ol
- H2O + 1,2,3-Trichloropropane <-> Cl- + 2,3-Dichloropropan-1-ol
- H2O + 1,2-Dibromoethane <-> Br- + 2-Bromoethanol
- H2O + 1,2-Dibromopropane <-> Br- + 2-Bromopropanol
- H2O + 1,3-Dibromopropane <-> Br- + 3-Bromopropanol
- H2O + 1,3-Dichloropropane <-> Cl- + 3-Chloropropanol
- H2O + 1-Bromopropane <-> Br- + 1-Propanol
- H2O + 1-Chloropropane <-> Cl- + 1-Propanol
- H2O + 3-Bromo-1-propanol <-> Br- + 1,3-Propanediol
- H2O + 1-Chlorobutane <-> Cl- + 1-Butanol